Organism: Homo sapiens

Regulation collected from pathway and interaction resources:
1. Transcription factors without a cited paper, each regulates transcription of [this gene product]: E2F1 [HOCOMOCO, RegNetwork, TRED, DoRothEA confidence C]
2. Binding partners, no direction known: PPP1CA [HINT, Lit-BM-17; PMID 22321011, 28330616]

Intercellular roles and location: intracellular

Target: PPP1R3E
Identifier: Q9H7J1
Protein name: Protein phosphatase 1 regulatory subunit 3E